MNXR95446: Adenine transport in via proton symport

Reaction: PMF (MNXM01) [side 1] + adenine (MNXM168) [side 1] = PMF (MNXM01) [side 2] + adenine (MNXM168) [side 2]
Mass and charge balanced. Transport between compartments.
Compounds:
- PMF (MNXM01; mnx:PMF), H, charge 1, SMILES [H+]
- adenine (MNXM168; chebi:16708), C5H5N5, charge 0, SMILES NC1=C2N=CNC2=NC=N1

The same reaction in each source database:
- BiGG ADEt2 (Adenine transport in via proton symport): Adenine [cytosol] + H+ [cytosol] = Adenine [extracellular] + H+ [extracellular]
- BiGG ADEt2rpp (Adenine transport via proton symport (reversible) (periplasm)): Adenine [cytosol] + H+ [cytosol] = Adenine [periplasm] + H+ [periplasm]
- MetaCyc TRANS-RXN-198: adenine [outside] + H+ [outside] => adenine [inside] + H+ [inside]
- MetaCyc TRANS-RXN0-447 (adenine:proton symport): adenine [outside] + H+ [outside] <=> adenine [inside] + H+ [inside]
- Rhea 28719: adenine(in) + H(+)(in) = adenine(out) + H(+)(out)
- ModelSEED rxn05491 (TRANS-RXN-198.ce; Purine-cytosine permease FCY2; Transport of adenine; adenine transport in via proton symport; adenine transport via proton symport (reversible); adenine:proton symport; adeninetransportinviaprotonsymport): H+ [outside] + Adenine [outside] = H+ [inside] + Adenine [inside]
- ModelSEED rxn08064 (Transport of adenine; Purine-cytosine permease FCY2; TRANS-RXN-198.ce; TRANS-RXN0-447.cp; adenine transport in via proton symport; adenine transport via proton symport (reversible); adenine:proton symport; adeninetransportinviaprotonsymport): H+ [outside] + Adenine [outside] = H+ [inside] + Adenine [inside]
- VMH ADEt2: h [extracellular] + Adenine [extracellular] => h [cytosol] + Adenine [cytosol]
- VMH ADEt2r: h [extracellular] + Adenine [extracellular] => h [cytosol] + Adenine [cytosol]
- VMH ADEt2rpp: h [periplasm] + Adenine [periplasm] => h [cytosol] + Adenine [cytosol]
